ModelSEED biochemistry: EC 5.6.2

4 reactions.

Negatively-super-coiled-DNAs <=> Relaxed-DNAs
  relaxing enzyme, rxn18990; EC 5.6.2.a, 5.99.1.2; MetaCyc 5.99.1.2-RXN; also called DNA topoisomerase; deoxyribonucleate topoisomerase; nicking-closing enzyme; omega-protein; not balanced as written (CPDFORMERROR)
ATP + Double-Stranded-DNAs <=> ADP + Phosphate + Negatively-super-coiled-DNAs
  DNA topoisomerase II, rxn18991; EC 5.6.2.b, 5.99.1.3; MetaCyc 5.99.1.3-RXN; also called DNA topoisomerase (ATP-hydrolysing); DNA-gyrase; deoxyribonucleate topoisomerase; deoxyribonucleic topoisomerase; not balanced as written (CPDFORMERROR)
H2O + ATP + Wound-RNA <=> ADP + Phosphate + H+ + Unwound-RNA
  unnamed reaction, rxn42836; EC 5.6.2.e; MetaCyc RXN-11109; not balanced as written (CPDFORMERROR)
H2O + ATP + Supercoiled-Duplex-DNAs <=> ADP + Phosphate + 2 Single-Stranded-DNAs
  unnamed reaction, rxn44220; EC 5.6.2.c, 5.6.2.d; MetaCyc RXN-11135, RXN0-4261; not balanced as written (CPDFORMERROR)